iBsu1103 (BioModels MODEL2408030002): Macromolecular Synthesis
Organism: an unnamed organism
4 reactions and 123 genes.

- H2O_H2O + 2 ATP_C10H13N5O13P3 + L Glutamine + HCO3 -> 2 ADP_C10H13N5O10P2 + Orthophosphate_HO4P + L Glutamate + H+_H + Carbamoyl phosphate_CH3NO5P in the cytosol. Carbon-dioxide:L-glutamine amido-ligase (ADP-forming, (EC 6.3.5.5), encoded by (MUY_01267 and MUY_01268) or (MUY_01781 and MUY_01782).
- 0.2604 L Glutamate + 0.4083 Glycine_C2H5NO2 + 0.2669 L Alanine + 0.3231 L Lysine + 0.148 L Aspartate + 0.193 L Arginine + 0.2603 L Glutamine + 0.2162 L Serine + 0.1133 L Methionine + 0.0543 L Tryptophan + 0.1759 L Phenylalanine + 0.1108 L Tyrosine + 0.0567 L Cysteine + 0.3464 L Leucine + 0.0817 L Histidine + 0.1606 L Proline + 0.2801 L Asparagine + 0.3067 L Valine + 0.1863 L Threonine + 0.2699 L Isoleucine <-> Protein_C4H5N2O3R2 in the cytosol. Protein synthesis (B. subtilis), encoded by (MUY_00110 and MUY_00125 and MUY_00122 and MUY_00123 and MUY_00134 and MUY_00137 and MUY_04486 and MUY_00111 and MUY_00112 and MUY_00156 and MUY_00132 and MUY_00141 and MUY_00129 and MUY_00151 and MUY_00138 and MUY_01834 and MUY_03177 and MUY_03062 and MUY_00127 and MUY_00124 and MUY_00133 and MUY_03060 and MUY_01813 and MUY_00130 and MUY_00140 and MUY_04090 and MUY_01733 and MUY_02739 and MUY_00106 and MUY_04512 and MUY_03178 and MUY_00147 and MUY_01881 and MUY_00128 and MUY_03253 and MUY_00139 and MUY_04496 and MUY_00118 and MUY_00136 and MUY_00157 and MUY_00121 and MUY_00149 and MUY_00117 and MUY_00148 and MUY_00135 and MUY_01905 and MUY_01829 and MUY_00131 and MUY_04494 and MUY_00126 and MUY_02820 and MUY_02805 and MUY_03006 and MUY_04110 and MUY_02438 and MUY_03019 and MUY_00101 and MUY_00099 and MUY_02790 and MUY_02789 and MUY_03020 and MUY_01772 and MUY_03323 and MUY_00088 and MUY_00043 and MUY_03158 and MUY_03157 and MUY_01889 and MUY_00014 and MUY_01291 and MUY_03260 and MUY_03077 and MUY_00774 and MUY_00775 and MUY_00773 and MUY_01804 and MUY_00073) or (MUY_00110 and MUY_00125 and MUY_00122 and MUY_00123 and MUY_00134 and MUY_00137 and MUY_04486 and MUY_00111 and MUY_00112 and MUY_00156 and MUY_00132 and MUY_00141 and MUY_00129 and MUY_00151 and MUY_00138 and MUY_01834 and MUY_03177 and MUY_03062 and MUY_00127 and MUY_00124 and MUY_00133 and MUY_03060 and MUY_01813 and MUY_00130 and MUY_00140 and MUY_04090 and MUY_01733 and MUY_02739 and MUY_00106 and MUY_04512 and MUY_03178 and MUY_00147 and MUY_01881 and MUY_00128 and MUY_03253 and MUY_00139 and MUY_04496 and MUY_00118 and MUY_00136 and MUY_00157 and MUY_00121 and MUY_00149 and MUY_00117 and MUY_00148 and MUY_00135 and MUY_01905 and MUY_01829 and MUY_00131 and MUY_04494 and MUY_00126 and MUY_02820 and MUY_02805 and MUY_03006 and MUY_04110 and MUY_02438 and MUY_03019 and MUY_00101 and MUY_00099 and MUY_02790 and MUY_02789 and MUY_03020 and MUY_01772 and MUY_03323 and MUY_00088 and MUY_00043 and MUY_03158 and MUY_03157 and MUY_01889 and MUY_00014 and MUY_01291 and MUY_03260 and MUY_03077 and MUY_00774 and MUY_00775 and MUY_00773 and MUY_01804 and MUY_00073 and MUY_03187).
- 0.7706 ATP_C10H13N5O13P3 + 0.0627 GTP_C10H13N5O14P3 + 0.0389 CTP_C9H13N3O14P3 + 0.0415 UTP_C9H12N2O15P3 <-> 2.9386 Pyrophosphate_H2O7P2 + mRNA in the cytosol. mRNA synthesis, encoded by MUY_00150 and MUY_00114 and MUY_00115 and MUY_02784 and MUY_02448 and MUY_00983 and MUY_01824 and MUY_04511 and MUY_01833 and MUY_03013 and MUY_04471 and MUY_04470 and MUY_01051 and MUY_01897.
- 0.023 dATP_C10H13N5O12P3 + 0.0174 dGTP_C10H13N5O13P3 + 0.0174 dCTP_C9H13N3O13P3 + 0.0229 dTTP_C10H14N2O14P3 <-> 3.1023 Pyrophosphate_H2O7P2 + DNA_C15H23O13P2R3 in the cytosol. DNA synthesis, encoded by (MUY_00002 and MUY_03191 and MUY_04476 and MUY_02437 and MUY_03216 and MUY_02785 and MUY_03190 and MUY_00003 and MUY_00024 and MUY_02821 and MUY_00036 and MUY_00759 and MUY_00758 and MUY_01890 and MUY_01802 and MUY_04495 and MUY_00008 and MUY_00007 and MUY_02484 and MUY_02092 and MUY_02091 and MUY_01825 and MUY_01843 and MUY_02534 and MUY_02533 and MUY_02856) or (MUY_00002 and MUY_03191 and MUY_04476 and MUY_02437 and MUY_03216 and MUY_02785 and MUY_03190 and MUY_00003 and MUY_00024 and MUY_02821 and MUY_00036 and MUY_00759 and MUY_00758 and MUY_01890 and MUY_01802 and MUY_04495 and MUY_00008 and MUY_00007 and MUY_02484 and MUY_02092 and MUY_02091 and MUY_01825 and MUY_01843 and MUY_02534 and MUY_02533 and MUY_01498).